PAM sf-CD signaling pathway
Secretion Stimulates Intramembrane Proteolysis of a Secretory Granule Membrane Enzyme. Chitra Rajagopal, et al. J Biol Chem. 2010 Nov 5;285(45):34632-34642. PMC2966079, F9

PAM sf-CD signaling pathway. Secretory granules contain neuropeptides and processing enzymes like the prohormone convertases, carboxypeptidase E, and PAM. Granules release their soluble content during regulated exocytosis. PAM, a secretory granule membrane protein, reaches the plasma membrane and can be recycled and reused. In the granules, PAM is cleaved by prohormone convertases, generating a TMD-CD fragment with a longer stalk region. When PAM is cleaved by an α-secretase-like enzyme on the plasma membrane or in the endocytic pathway, a TMD-CD fragment with a shorter stalk is generated. These TMD-CD fragments can be degraded or cleaved by a γ-secretase-like enzyme, possibly in the endocytic pathway, generating sf-CD. sf-CD is produced in response to stimulated exocytosis and is more stable in primary pituitary cells than in AtT-20 cells. sf-CD accumulates in the nucleus in a phosphorylation-dependent manner, modulating the expression of genes like Aqp1, which is involved in secretory granule biogenesis.

Candidate Homo sapiens genes, from OCR of the figure and alias matching: PAM, F11R, PALM
